Organism: Homo sapiens

Regulation collected from pathway and interaction resources:
1. CTBP1 (C-terminal-binding protein 1) activates [this gene product] [BioGRID, HINT, HPRD, LMPID, Lit-BM-17, SIGNOR; PMID 12714599, 31041561, 33961781, 35016035, 35271311, 16061479, 24722188, 26186194]
2. SMAD2 (SMAD family member 2) activates [this gene product] [ACSN, Cui2007, HPRD, NetPath, SPIKE, Wang; PMID 11074002, 16831886, 18832382, 9389648, 10400677, 12714599, 15231748, 10485843]
3. SMAD3 (SMAD family member 3) activates [this gene product] [ACSN, Cui2007, HINT, HPRD, Lit-BM-17, NetPath, SPIKE, Wang; PMID 11074002, 16831886, 18832382, 9389648, 10400677, 12714599, 15231748, 16061479]
4. SMAD4 (SMAD family member 4) activates [this gene product] [ACSN, Cui2007, Wang; PMID 11074002, 16831886, 18832382, 9389648]
5. CBX4 (E3 SUMO-protein ligase CBX4) inhibits [this gene product] [SIGNOR; PMID 16061479]
6. FBXO45 (F-box/SPRY domain-containing protein 1) inhibits [this gene product] [SIGNOR; PMID 25460509]
7. MYC (Myc proto-oncogene protein) inhibits [this gene product] [SPIKE; PMID 17093053]
8. MYCBP2+SKP1 complex inhibits [this gene product] [SIGNOR; PMID 25460509]
9. Signalling regulators without a cited paper, each activates [this gene product]: CLK2, PRKACA [Wang]; MAPKAPK5 [PhosphoNetworks, Wang]
10. AR (Androgen receptor) regulates transcription of [this gene product] [HTRIdb; PMID 20610535]
11. FOXP3 (Forkhead box protein P3) regulates transcription of [this gene product] [HTRIdb; PMID 20554955]
12. FOXQ1 (Forkhead box protein Q1) induces transcription of [this gene product] [ExTRI, NTNU.Curated; PMID 24005989]
13. PCGF2 (Polycomb group RING finger protein 2) represses transcription of [this gene product] [TRRUST, DoRothEA confidence D; PMID 23474752]
14. TRPS1 (Zinc finger transcription factor Trps1) represses transcription of [this gene product] [GOA; PMID 21673316]
15. VHL (von Hippel-Lindau disease tumor suppressor) represses transcription of [this gene product] [NTNU.Curated; PMID 17060462]
16. Transcription factors without a cited paper, each regulates transcription of [this gene product]: SMAD1 [ReMap, RegNetwork, TRED, DoRothEA confidence B]
17. hsa-miR-200b-3p targets the mRNA of [this gene product] [miR2Disease, miRTarBase, miRecords; PMID 18376396, 18411277, 18829540, 19839049, 19854497, 21049046, 21389093, 22012804, 22311119, 23408168, 24769353, 25270520, 25411357, 26648487, 27373709, 34880446, 37681509, 20037478]
18. hsa-miR-200a-3p targets the mRNA of [this gene product] [miR2Disease, miRTarBase, miRecords; PMID 18376396, 18381893, 18411277, 18829540, 19703993, 19854497, 19931509, 21049046, 21389093, 21529905, 22012804, 23381389, 23386720, 24127332, 24518294, 34880446, 20037478]
19. hsa-miR-200c targets the mRNA of [this gene product] [miR2Disease, miRTarBase; PMID 18381893, 19839049, 19854497, 20620960, 21049046, 21294122, 21389093, 21874049, 22569286, 24127332, 25502084]
20. hsa-miR-141-3p targets the mRNA of [this gene product] [miR2Disease, miRTarBase, miRecords; PMID 19830559, 19854497, 24245745, 25502084, 25975736]
21. hsa-miR-429 targets the mRNA of [this gene product] [miR2Disease, miRTarBase; PMID 18411277, 18829540, 19854497, 26472725]
22. hsa-miR-192-5p targets the mRNA of [this gene product] [miRTarBase, ncRDeathDB; PMID 33066331, 34880446, 23612862]
23. hsa-miR-205-5p targets the mRNA of [this gene product] [miRTarBase, miRecords, ncRDeathDB; PMID 18376396, 19244118, 25427583]
24. hsa-miR-101-3p targets the mRNA of [this gene product] [miRTarBase; PMID 24677166, 28109909]
25. hsa-miR-124-3p targets the mRNA of [this gene product] [miRTarBase; PMID 32046742]
26. hsa-miR-132 targets the mRNA of [this gene product] [miRTarBase; PMID 32500672]
27. hsa-miR-144-3p targets the mRNA of [this gene product] [miRTarBase; PMID 27785072]
28. hsa-miR-153-3p targets the mRNA of [this gene product] [miRTarBase; PMID 23188671]
29. hsa-miR-192* targets the mRNA of [this gene product] [ncRDeathDB; PMID 23612862]
30. hsa-miR-203a-3p targets the mRNA of [this gene product] [miRTarBase; PMID 21159887]
31. hsa-miR-205-3p targets the mRNA of [this gene product] [ncRDeathDB; PMID 25427583]
32. hsa-miR-215-5p targets the mRNA of [this gene product] [miRTarBase; PMID 22033272]
33. hsa-miR-221 targets the mRNA of [this gene product] [miRTarBase; PMID 20516212]
34. hsa-miR-222-3p targets the mRNA of [this gene product] [miRTarBase; PMID 34018840]
35. hsa-miR-30a-5p targets the mRNA of [this gene product] [miRTarBase; PMID 37915096]
36. hsa-miR-335 targets the mRNA of [this gene product] [miRTarBase; PMID 24829139]
37. hsa-miR-338 targets the mRNA of [this gene product] [miRTarBase; PMID 25945841]
38. hsa-miR-4782-3p targets the mRNA of [this gene product] [miRTarBase; PMID 24556800]
39. hsa-miR-493-5p targets the mRNA of [this gene product] [miRTarBase; PMID 32463882]
40. hsa-miR-545-3p targets the mRNA of [this gene product] [miRTarBase; PMID 32104945]
41. hsa-miR-590-3p targets the mRNA of [this gene product] [miRTarBase; PMID 26556542]
42. hsa-miR-708 targets the mRNA of [this gene product] [miRDeathDB, miRTarBase, miRecords; PMID 21852381]
43. hsa-miR-708* targets the mRNA of [this gene product] [miRDeathDB; PMID 21852381]
44. Sumoylation at Lys391 by CBX4 [SIGNOR; PMID 16061479]
45. Sumoylation at Lys866 by CBX4 [SIGNOR; PMID 16061479]
46. Binding partners, no direction known: COPS6 [HPRD, SPIKE; PMID 16169070]; CTBP2 [HINT, HPRD; PMID 12714599, 35271311]; DDX20 [HPRD, SPIKE; PMID 10601333, 17145710]; MTA1 [HINT, IntAct; PMID 26028330, 34026424]; SMAD1 [HINT, HPRD, Lit-BM-17, SPIKE; PMID 10400677, 12714599, 15231748, 22365546]; SMAD9 [HPRD, SPIKE; PMID 15231748]; SMN1 [HPRD, SPIKE; PMID 10942426, 11092763, 9323129, 17145710]; SRSF2 [HPRD, SPIKE; PMID 9447963, 16713569]; SRSF3 [HPRD, SPIKE; PMID 9447963, 16713569]; U2AF2 [HPRD, SPIKE; PMID 9447963, 16713569]; [this gene product] [HPRD, NetPath; PMID 10942426, 9323129, 10400677]

Intercellular roles and location: intracellular
NetPath pathways: Transforming growth factor beta (TGF-beta) receptor

Target: ZEB2
Identifier: O60315
Protein name: Zinc finger E-box-binding homeobox 2